Target: IRF2BPL
Organism: Homo sapiens
Identifier: Q9H1B7
Protein name: Probable E3 ubiquitin-protein ligase IRF2BPL

Regulation collected from pathway and interaction resources:
BIRC6+RPS27A complex activates IRF2BPL [SIGNOR; PMID 34199813]
BIRC6+UBA52 complex activates IRF2BPL [SIGNOR; PMID 34199813]
BIRC6+UBB complex activates IRF2BPL [SIGNOR; PMID 34199813]
BIRC6+UBC complex activates IRF2BPL [SIGNOR; PMID 34199813]
HCK (Tyrosine-protein kinase HCK) acts on IRF2BPL [HPRD, PhosphoPoint; PMID 12029088]
RPS27A+UBE2A complex activates IRF2BPL [SIGNOR; PMID 34199813]
RPS27A+UBE2B complex activates IRF2BPL [SIGNOR; PMID 34199813]
RPS27A+UBE2C complex activates IRF2BPL [SIGNOR; PMID 34199813]
RPS27A+UBE2D1 complex activates IRF2BPL [SIGNOR; PMID 34199813]
RPS27A+UBE2D2 complex activates IRF2BPL [SIGNOR; PMID 34199813]
RPS27A+UBE2D3 complex activates IRF2BPL [SIGNOR; PMID 34199813]
RPS27A+UBE2D4 complex activates IRF2BPL [SIGNOR; PMID 34199813]
RPS27A+UBE2E1 complex activates IRF2BPL [SIGNOR; PMID 34199813]
RPS27A+UBE2E2 complex activates IRF2BPL [SIGNOR; PMID 34199813]
RPS27A+UBE2E3 complex activates IRF2BPL [SIGNOR; PMID 34199813]
RPS27A+UBE2G1 complex activates IRF2BPL [SIGNOR; PMID 34199813]
RPS27A+UBE2G2 complex activates IRF2BPL [SIGNOR; PMID 34199813]
RPS27A+UBE2H complex activates IRF2BPL [SIGNOR; PMID 34199813]
RPS27A+UBE2I complex activates IRF2BPL [SIGNOR; PMID 34199813]
RPS27A+UBE2J1 complex activates IRF2BPL [SIGNOR; PMID 34199813]
RPS27A+UBE2J2 complex activates IRF2BPL [SIGNOR; PMID 34199813]
RPS27A+UBE2K complex activates IRF2BPL [SIGNOR; PMID 34199813]
RPS27A+UBE2L3 complex activates IRF2BPL [SIGNOR; PMID 34199813]
RPS27A+UBE2L5 complex activates IRF2BPL [SIGNOR; PMID 34199813]
RPS27A+UBE2L6 complex activates IRF2BPL [SIGNOR; PMID 34199813]
RPS27A+UBE2M complex activates IRF2BPL [SIGNOR; PMID 34199813]
RPS27A+UBE2N complex activates IRF2BPL [SIGNOR; PMID 34199813]
RPS27A+UBE2NL complex activates IRF2BPL [SIGNOR; PMID 34199813]
RPS27A+UBE2Q1 complex activates IRF2BPL [SIGNOR; PMID 34199813]
RPS27A+UBE2Q2 complex activates IRF2BPL [SIGNOR; PMID 34199813]
RPS27A+UBE2R2 complex activates IRF2BPL [SIGNOR; PMID 34199813]
RPS27A+UBE2S complex activates IRF2BPL [SIGNOR; PMID 34199813]
RPS27A+UBE2T complex activates IRF2BPL [SIGNOR; PMID 34199813]
RPS27A+UBE2U complex activates IRF2BPL [SIGNOR; PMID 34199813]
RPS27A+UBE2V1 complex activates IRF2BPL [SIGNOR; PMID 34199813]
RPS27A+UBE2V2 complex activates IRF2BPL [SIGNOR; PMID 34199813]
RPS27A+UBE2W complex activates IRF2BPL [SIGNOR; PMID 34199813]
RPS27A+UBE2Z complex activates IRF2BPL [SIGNOR; PMID 34199813]
UBA52+UBE2A complex activates IRF2BPL [SIGNOR; PMID 34199813]
UBA52+UBE2B complex activates IRF2BPL [SIGNOR; PMID 34199813]
UBA52+UBE2C complex activates IRF2BPL [SIGNOR; PMID 34199813]
UBA52+UBE2D1 complex activates IRF2BPL [SIGNOR; PMID 34199813]
UBA52+UBE2D2 complex activates IRF2BPL [SIGNOR; PMID 34199813]
UBA52+UBE2D3 complex activates IRF2BPL [SIGNOR; PMID 34199813]
UBA52+UBE2D4 complex activates IRF2BPL [SIGNOR; PMID 34199813]
UBA52+UBE2E1 complex activates IRF2BPL [SIGNOR; PMID 34199813]
UBA52+UBE2E2 complex activates IRF2BPL [SIGNOR; PMID 34199813]
UBA52+UBE2E3 complex activates IRF2BPL [SIGNOR; PMID 34199813]
UBA52+UBE2G1 complex activates IRF2BPL [SIGNOR; PMID 34199813]
UBA52+UBE2G2 complex activates IRF2BPL [SIGNOR; PMID 34199813]
UBA52+UBE2H complex activates IRF2BPL [SIGNOR; PMID 34199813]
UBA52+UBE2I complex activates IRF2BPL [SIGNOR; PMID 34199813]
UBA52+UBE2J1 complex activates IRF2BPL [SIGNOR; PMID 34199813]
UBA52+UBE2J2 complex activates IRF2BPL [SIGNOR; PMID 34199813]
UBA52+UBE2K complex activates IRF2BPL [SIGNOR; PMID 34199813]
UBA52+UBE2L3 complex activates IRF2BPL [SIGNOR; PMID 34199813]
UBA52+UBE2L5 complex activates IRF2BPL [SIGNOR; PMID 34199813]
UBA52+UBE2L6 complex activates IRF2BPL [SIGNOR; PMID 34199813]
UBA52+UBE2M complex activates IRF2BPL [SIGNOR; PMID 34199813]
UBA52+UBE2N complex activates IRF2BPL [SIGNOR; PMID 34199813]
UBA52+UBE2NL complex activates IRF2BPL [SIGNOR; PMID 34199813]
UBA52+UBE2Q1 complex activates IRF2BPL [SIGNOR; PMID 34199813]
UBA52+UBE2Q2 complex activates IRF2BPL [SIGNOR; PMID 34199813]
UBA52+UBE2R2 complex activates IRF2BPL [SIGNOR; PMID 34199813]
UBA52+UBE2S complex activates IRF2BPL [SIGNOR; PMID 34199813]
UBA52+UBE2T complex activates IRF2BPL [SIGNOR; PMID 34199813]
UBA52+UBE2U complex activates IRF2BPL [SIGNOR; PMID 34199813]
UBA52+UBE2V1 complex activates IRF2BPL [SIGNOR; PMID 34199813]
UBA52+UBE2V2 complex activates IRF2BPL [SIGNOR; PMID 34199813]
UBA52+UBE2W complex activates IRF2BPL [SIGNOR; PMID 34199813]
UBA52+UBE2Z complex activates IRF2BPL [SIGNOR; PMID 34199813]
UBB+UBE2A complex activates IRF2BPL [SIGNOR; PMID 34199813]
UBB+UBE2B complex activates IRF2BPL [SIGNOR; PMID 34199813]
UBB+UBE2C complex activates IRF2BPL [SIGNOR; PMID 34199813]
UBB+UBE2D1 complex activates IRF2BPL [SIGNOR; PMID 34199813]
UBB+UBE2D2 complex activates IRF2BPL [SIGNOR; PMID 34199813]
UBB+UBE2D3 complex activates IRF2BPL [SIGNOR; PMID 34199813]
UBB+UBE2D4 complex activates IRF2BPL [SIGNOR; PMID 34199813]
UBB+UBE2E1 complex activates IRF2BPL [SIGNOR; PMID 34199813]
UBB+UBE2E2 complex activates IRF2BPL [SIGNOR; PMID 34199813]
UBB+UBE2E3 complex activates IRF2BPL [SIGNOR; PMID 34199813]
UBB+UBE2G1 complex activates IRF2BPL [SIGNOR; PMID 34199813]
UBB+UBE2G2 complex activates IRF2BPL [SIGNOR; PMID 34199813]
UBB+UBE2H complex activates IRF2BPL [SIGNOR; PMID 34199813]
UBB+UBE2I complex activates IRF2BPL [SIGNOR; PMID 34199813]
UBB+UBE2J1 complex activates IRF2BPL [SIGNOR; PMID 34199813]
UBB+UBE2J2 complex activates IRF2BPL [SIGNOR; PMID 34199813]
UBB+UBE2K complex activates IRF2BPL [SIGNOR; PMID 34199813]
UBB+UBE2L3 complex activates IRF2BPL [SIGNOR; PMID 34199813]
UBB+UBE2L5 complex activates IRF2BPL [SIGNOR; PMID 34199813]
UBB+UBE2L6 complex activates IRF2BPL [SIGNOR; PMID 34199813]
UBB+UBE2M complex activates IRF2BPL [SIGNOR; PMID 34199813]
UBB+UBE2N complex activates IRF2BPL [SIGNOR; PMID 34199813]
UBB+UBE2NL complex activates IRF2BPL [SIGNOR; PMID 34199813]
UBB+UBE2Q1 complex activates IRF2BPL [SIGNOR; PMID 34199813]
UBB+UBE2Q2 complex activates IRF2BPL [SIGNOR; PMID 34199813]
UBB+UBE2R2 complex activates IRF2BPL [SIGNOR; PMID 34199813]
UBB+UBE2S complex activates IRF2BPL [SIGNOR; PMID 34199813]
UBB+UBE2T complex activates IRF2BPL [SIGNOR; PMID 34199813]
UBB+UBE2U complex activates IRF2BPL [SIGNOR; PMID 34199813]
UBB+UBE2V1 complex activates IRF2BPL [SIGNOR; PMID 34199813]
UBB+UBE2V2 complex activates IRF2BPL [SIGNOR; PMID 34199813]
UBB+UBE2W complex activates IRF2BPL [SIGNOR; PMID 34199813]
UBB+UBE2Z complex activates IRF2BPL [SIGNOR; PMID 34199813]
UBC+UBE2A complex activates IRF2BPL [SIGNOR; PMID 34199813]
UBC+UBE2B complex activates IRF2BPL [SIGNOR; PMID 34199813]
UBC+UBE2C complex activates IRF2BPL [SIGNOR; PMID 34199813]
UBC+UBE2D1 complex activates IRF2BPL [SIGNOR; PMID 34199813]
UBC+UBE2D2 complex activates IRF2BPL [SIGNOR; PMID 34199813]
UBC+UBE2D3 complex activates IRF2BPL [SIGNOR; PMID 34199813]
UBC+UBE2D4 complex activates IRF2BPL [SIGNOR; PMID 34199813]
UBC+UBE2E1 complex activates IRF2BPL [SIGNOR; PMID 34199813]
UBC+UBE2E2 complex activates IRF2BPL [SIGNOR; PMID 34199813]
UBC+UBE2E3 complex activates IRF2BPL [SIGNOR; PMID 34199813]
UBC+UBE2G1 complex activates IRF2BPL [SIGNOR; PMID 34199813]
UBC+UBE2G2 complex activates IRF2BPL [SIGNOR; PMID 34199813]
UBC+UBE2H complex activates IRF2BPL [SIGNOR; PMID 34199813]
UBC+UBE2I complex activates IRF2BPL [SIGNOR; PMID 34199813]
UBC+UBE2J1 complex activates IRF2BPL [SIGNOR; PMID 34199813]
UBC+UBE2J2 complex activates IRF2BPL [SIGNOR; PMID 34199813]
UBC+UBE2K complex activates IRF2BPL [SIGNOR; PMID 34199813]
UBC+UBE2L3 complex activates IRF2BPL [SIGNOR; PMID 34199813]
UBC+UBE2L5 complex activates IRF2BPL [SIGNOR; PMID 34199813]
UBC+UBE2L6 complex activates IRF2BPL [SIGNOR; PMID 34199813]
UBC+UBE2M complex activates IRF2BPL [SIGNOR; PMID 34199813]
UBC+UBE2N complex activates IRF2BPL [SIGNOR; PMID 34199813]
UBC+UBE2NL complex activates IRF2BPL [SIGNOR; PMID 34199813]
UBC+UBE2Q1 complex activates IRF2BPL [SIGNOR; PMID 34199813]
UBC+UBE2Q2 complex activates IRF2BPL [SIGNOR; PMID 34199813]
UBC+UBE2R2 complex activates IRF2BPL [SIGNOR; PMID 34199813]
UBC+UBE2S complex activates IRF2BPL [SIGNOR; PMID 34199813]
UBC+UBE2T complex activates IRF2BPL [SIGNOR; PMID 34199813]
UBC+UBE2U complex activates IRF2BPL [SIGNOR; PMID 34199813]
UBC+UBE2V1 complex activates IRF2BPL [SIGNOR; PMID 34199813]
UBC+UBE2V2 complex activates IRF2BPL [SIGNOR; PMID 34199813]
UBC+UBE2W complex activates IRF2BPL [SIGNOR; PMID 34199813]
UBC+UBE2Z complex activates IRF2BPL [SIGNOR; PMID 34199813]
Signalling regulators without a cited paper, each activates IRF2BPL: ACVR1B, FAS, LYPLA1, PSMC3, TGFBR1, TNFRSF1A [KEGG]
AR (Androgen receptor) regulates transcription of IRF2BPL [HTRIdb; PMID 20610535]
CUX1 (Homeobox protein cut-like 1) represses transcription of IRF2BPL [NTNU.Curated, ReMap, DoRothEA confidence D; PMID 22209758]
CUX1 (Protein CASP) represses transcription of IRF2BPL [NTNU.Curated, ReMap, DoRothEA confidence D; PMID 22209758]
FOXF2 (Forkhead box protein F2) induces transcription of IRF2BPL [SIGNOR; PMID 29374064]
FOXP3 (Forkhead box protein P3) regulates transcription of IRF2BPL [HTRIdb; PMID 20554955]
IRF2BPL (Probable E3 ubiquitin-protein ligase IRF2BPL) represses transcription of IRF2BPL [NTNU.Curated; PMID 22209758]
NKX2-1 (Homeobox protein Nkx-2.1) induces transcription of IRF2BPL [NTNU.Curated; PMID 22209758]
YY1 (Transcriptional repressor protein YY1) represses transcription of IRF2BPL [NTNU.Curated; PMID 22209758]
Binding partners, no direction known: IRF2 [HINT, InnateDB; PMID 21903422, 30833792, 33961781]

Intercellular roles and location: ecm, extracellular, intracellular
NetPath pathways: Thymic stromal lymphopoietin (TSLP)